Organisms with evidence: Pseudomonas knackmussii, Pseudomonas putida AC866, Pseudomonas sp. P51, Ralstonia eutropha JMP134
Source: MetaCyc
The source copy stores no step order; order and directions below are inferred from shared metabolites.

Reactions in order:
1. 4-chlorocatechol + oxygen => 2 H+ + 3-chloro-cis,cis-muconate (EC 1.13.11.M6)
   enzyme: 4-chlorocatechol 1,2-dioxygenase [Pseudomonas reinekei], encoded by salD (Q0VH42)
   enzyme: 4-chlorocatechol 1,2-dioxygenase [Ralstonia eutropha], encoded by tfdC (Reut_D6466)
   enzyme: 4-chlorocatechol 1,2-dioxygenase [Pseudomonas putida], encoded by clcA (P11451)
   enzyme: 4-chlorocatechol 1,2-dioxygenase [Pseudomonas sp. P51], encoded by tcbC (P27098)
2. 3-chloro-cis,cis-muconate + H+ <=> (2R)-2-chloro-2,5-dihydro-5-oxofuran-2-acetate (EC 5.5.1.7)
   enzyme: 3-chloro-cis,cis-muconate dehalogenase, gene not recorded (protein chloromuconate cycloisomerase subunit)
   enzyme: 3-chloro-cis,cis-muconate cycloisomerase [Pseudomonas knackmussii], encoded by clcB (Q706U0)
   enzyme: 2-chloro-2,5-dihydro-5-oxofuran-2-acetate lyase (decyclizing) [Pseudomonas reinekei], encoded by salC (Q4KPK2)
   enzyme: chloromuconate cycloisomerase [Ralstonia eutropha], encoded by tfdDII (Reut_D6474)
   enzyme: 3-chloro-cis,cis-muconate cycloisomerase [Pseudomonas sp. P51], encoded by tcbD (P27099)
   enzyme: 3-chloro-cis,cis-muconate cycloisomerase [Ralstonia eutropha], encoded by tfdDI (Reut_D6465)
3. (2R)-2-chloro-2,5-dihydro-5-oxofuran-2-acetate => cis-dienelactone + chloride + H+ (EC 5.5.1.7; spontaneous)
4. cis-dienelactone + H2O => 2-maleylacetate + H+ (EC 3.1.1.45)
   enzyme: cis-dienelactone hydrolase [Ralstonia eutropha], encoded by tfdEI (Reut_D6464)
   enzyme: cis-dienelactone hydrolase, gene not recorded
   enzyme: cis-dienelactone hydrolase [Pseudomonas sp. P51], encoded by tcbE (P27100)
   enzyme: cis-dienelactone hydrolase [Pseudomonas knackmussii], encoded by clcD (P0A115)
   enzyme: dienelactone hydrolase, encoded by clcD2 (Q8G9L2)
5. 2-maleylacetate + NAD(P)H + H+ => 3-oxoadipate + NAD(P)+ (EC 1.3.1.32)
   enzyme: maleylacetate reductase, encoded by pnpE (C1I208)
   enzyme: maleylacetate reductase [Burkholderia phenoliruptrix], encoded by tftE (Q45072)
   enzyme: 2-maleylacetate reductase [Ralstonia eutropha], encoded by tcpD (Q471H8)
   enzyme: maleylacetate reductase [Sphingobium japonicum], encoded by linF (SJA_C2-04820)
   enzyme: 2-maleylacetate reductase, encoded by clcE
   enzyme: maleylacetate reductase [Pseudomonas knackmussii], encoded by clcE (O30847)
   enzyme: maleylacetate reductase [Ralstonia eutropha], encoded by tfdFI (Reut_D6463)
   enzyme: maleylacetate reductase [Corynebacterium glutamicum], encoded by Cgl1159 (Q8NR93), Cgl3057 (Q8NL91)
   enzyme: maleylacetate reductase [Rhizobium sp. MTP-10005], encoded by graC (A1IIX4)
   enzyme: maleylacetate reductase [Rhodococcus jostii], encoded by tsdD (Q0SFL7)
   enzyme: maleylacetate reductase [Rhodococcus opacus], encoded by macA (O84992)
   enzyme: 2-maleylacetate reductase [Pseudomonas sp. P51], encoded by tcbF (P27101)
   enzyme: maleylacetate reductase [Sphingobium chlorophenolicum], encoded by pcpE (Q8KN40)
   enzyme: 2-maleylacetate reductase [Hydrogenophaga intermedia], encoded by MAR

Genes (27): salD, tfdC, clcA, tcbC, clcB, salC, tfdDII, tcbD, tfdDI, tfdEI, tcbE, clcD, clcD2, pnpE, tftE, tcpD, linF, clcE, tfdFI, Cgl1159, graC, tsdD, macA, tcbF, pcpE, Cgl3057, MAR

The pathway described above is: 4-chlorocatechol degradation

Identifier: PWY-6087
Pathway class: Chlorocatechol Degradation
Expected taxonomic range: Bacteria
Key reactions: 4-chlorocatechol 1,2-dioxygenase
References: PMID 7493952, 7217013, 2981813, 4852581, 16484212, 11443090, 4836257, 1987135, 3025183

Summary:
Chloroaromatic compounds occur in the environment in large amounts due to their release as herbicides or as byproducts of industrial production. These compounds are stable chemically, and biological degradation capabilities have evolved only recently as a response to their widespread availability in soil and water.

Many of the degradation pathways merge at the level of chlorocatechols.Often organisms that can degrade non-chlorinated aromatic compounds (such as benzoate) can convert the chlorinated vatiants to the level of chlorocatechols, due to enzyme promiscuity [PMID 4836257]. However, the enzymes that degrade catechol have little activity with chloro-substituted compounds, and the chlorocatechols that accumulate as a result are toxic to the bacteria. Thus, in order to be able to degrade chlorobenzoates and chlorobenzenes successfully, the bacteria must possess specific enzymes for the degradation of chlorocatechols.

The first bacterium that was isolated based on its ability to grow with 3-chlorobenzoate as the sole carbon source was Pseudomonas knackmussii (then called Pseudomonas sp. strain B13) [PMID 4852581]. That study showed that 3-chlorobenzoate was converted by two enzymes to a mixture of 3-chlorocatechol and 4-chlorocatechol [PMID 4852581, 3025183]. The chlorinated catechols were degraded in a modified ortho cleavage pathways via 2-maleylacetate to 3-oxoadipate, which was degraded further to TCA cycle intermediates.

This pathway for 4-chlorocatechol degradation starts with a dioxygenase attack, resulting in 3-chloro-cis,cis-muconate. The "regular" catechol 1,2 dioxygenases have little activity with chlorocatechol. Instead, chlorocatechols are substrates to specialized enzymes that evolved for this purpose, known as "type II" enzymes. The next enzyme, chloromuconate cycloisomerase, catalyzes a single reaction that converts the chloromuconate directly to cis-dienelactone [PMID 11443090]. The reaction includes the removal of the chloride residue. Two last steps, catalyzed by a hydrolase and a reductase, generate the common intermediate 3-oxoadipate.

Most of the genes encoding chlorocatechol catabolism enzymes are present on plasmids. Examples include the two tdf operons on the Ralstonia eutropha JMP134 plasmid pJP4 [PMID 2981813], the clc operon on the Pseudomonas knackmussii plasmid pB13 (pWR1) [PMID 7217013], and the tcb operon on the Pseudomonas sp. P51 plasmid pP51 [PMID 1987135].

In bacteria that lack chloromuconate cycloisomerase formation of 4-chlorocatechol leads to accute toxicity. Apparently 3-chloro-cis,cis-muconate can be converted by the regular, chromosomally-encoded muconate cycloisomerase to the toxic antibiotic protoanemonin via the following reactions:

(+)-4-chloromuconolactone ← 3-chloro-cis,cis-muconate + H+ (+)-4-chloromuconolactone → protoanemonin + chloride + CO2

Accumulation of protoanemonin leads to cell death [PMID 7493952].
